Organism: Rhizobium leguminosarum bv. trifolii (strain WSM2304)

Sub-pathway: protoheme from protoporphyrin-IX
Step 1 of 1: Ferrochelatase, gene hemH (Rleg2_3304), UniProt B5ZPG3, EC 4.98.1.1
  heme b + 2 H(+) = protoporphyrin IX + Fe(2+) [RHEA:22584]
  Location: Cytoplasm
  Function: Catalyzes the ferrous insertion into protoporphyrin IX.
  Evidence for the pathway: by sequence model

Pathway: protoheme biosynthesis (porphyrin-containing compound metabolism) in Rhizobium leguminosarum bv. trifolii (strain WSM2304).
